Type: small molecule
Organism: Homo sapiens

Curated causal relations that act on it:
COQ10A (Coenzyme Q-binding protein COQ10 homolog A, mitochondrial) up-regulates the activity of [this small molecule] by binding.
  Evidence (PMID 19120452; Homo sapiens): It has been widely accepted that most coenzyme Q (CoQ) exists freely in the mitochondrial membrane as a CoQ pool. However, the recent identification of a mitochondrial CoQ-binding protein, termed Coq10, in budding yeast has the potential to change our current view of CoQ status in membranes. A human Coq10 ortholog was able to functionally compensate for the absence of coq10 in fission yeast, suggesting that Coq10 is important for proper respiration in a variety of organisms.

COQ10B (Coenzyme Q-binding protein COQ10 homolog B, mitochondrial) up-regulates the activity of [this small molecule] by binding.
  Evidence (PMID 19120452; Homo sapiens): It has been widely accepted that most coenzyme Q (CoQ) exists freely in the mitochondrial membrane as a CoQ pool. However, the recent identification of a mitochondrial CoQ-binding protein, termed Coq10, in budding yeast has the potential to change our current view of CoQ status in membranes. A human Coq10 ortholog was able to functionally compensate for the absence of coq10 in fission yeast, suggesting that Coq10 is important for proper respiration in a variety of organisms.

CoQ biosynthetic complex (complex: COQ5, COQ3, COQ4, COQ7, COQ9, COQ6) up-regulates the quantity of [this small molecule] by chemical modification.
  Evidence (PMID 38425362; Homo sapiens): Metabolons are protein assemblies that perform a series of reactions in a metabolic pathway. However, the general importance and aptitude of metabolons for enzyme catalysis remain poorly understood. In animals, biosynthesis of coenzyme Q is currently attributed to ten different proteins, with COQ3, COQ4, COQ5, COQ6, COQ7 and COQ9 forming the iconic COQ metabolon.

CoQ-cytochrome c reductase-Mitochondrial respiratory chain complex III (complex: UQCRQ, UQCR11, MT-CYB, UQCRH, CYC1, UQCRB, UQCRC2, UQCRC1, UQCRFS1, UQCR10) up-regulates the quantity of [this small molecule] by chemical modification.
  Evidence (PMID 14977419; Homo sapiens): The bc1 complexes are intrinsic membrane proteins that catalyze the oxidation of ubihydroquinone and the reduction of cytochrome c in mitochondrial respiratory chains and bacterial photosynthetic and respiratory chains. The bc1 complex operates through a Q-cycle mechanism that couples electron transfer to generation of the proton gradient that drives ATP synthesis.

DHODH (Dihydroorotate dehydrogenase (quinone), mitochondrial) down-regulates the quantity of [this small molecule] by chemical modification.
  Evidence (PMID 30449682; Homo sapiens): OXPHOS directly drives the respiration-coupled mitochondrial enzyme dihydroorotate dehydrogenase (DHODH) that converts dihydroorotate (DHO) to orotate in the de novo pyrimidine synthesis pathway

NADH-ubiquinone oxidoreductase-Mitochondrial respiratory chain complex I (complex: NDUFS8, NDUFAB1, NDUFA1, NDUFS4, NDUFB5, NDUFB3, NDUFC1, NDUFA2, NDUFS5, NDUFS7, NDUFS2, NDUFS6, NDUFB1, NDUFS3, NDUFB6, NDUFA3, NDUFB4, NDUFB8, NDUFB2, NDUFA7, NDUFC2, NDUFA10, NDUFB10, MT-ND1, MT-ND2, MT-ND3, MT-ND4L, MT-ND4, MT-ND5, MT-ND6, NDUFB7, NDUFV2, NDUFS1, NDUFV1, NDUFA8, NDUFV3, NDUFA6, NDUFA5, NDUFA9, NDUFA11, NDUFB11, NDUFA13, NDUFA12, NDUFB9) down-regulates the quantity of [this small molecule] by chemical modification.
  Evidence (PMID 12231006; Homo sapiens): The energy-transducing NADH: quinone (Q) oxidoreductase (complex I) is the largest and most complicated enzyme complex in the oxidative phosphorylation system. Complex I is a redox pump that uses the redox energy to translocate H(+) (or Na(+)) ions across the membrane, resulting in a significant contribution to energy production. Complex I is located at an entry point of the electron transport chain and initiates electron transfer by oxidizing NADH and the electrons are transferred to a lipid-soluble electron carrier quinone (coenzyme Q) as an electron acceptor.

Succinate dehydrogenase-Mitochondrial respiratory chain complex II (complex: SDHB, tri-mu-sulfido-mu3-sulfido-triiron, SDHD, SDHC, Fe2S2 iron-sulfur cluster, tetra-mu3-sulfido-tetrairon, SDHA) down-regulates the quantity of [this small molecule] by chemical modification.
  Evidence (PMID 28185716; Homo sapiens): CII (SDH) comprises four subunits (SDHA, SDHB, SDHC, and SDHD) encoded by nuclear DNA (nDNA). In additional to its role in OXPHOS, SDH is a component of the TCA cycle, making a functional link between these two essential processes [2–6]. In the TCA cycle, SDH oxidizes succinate to fumarate [3,7]. As part of OXPHOS, SDH transfers electrons from succinate via its [Fe–S] clusters to ubiquinone (UbQ)

Regulated entity: coenzyme Q10
Identifier: CHEBI:46245